caffeine degradation III (bacteria, via demethylation) (MetaCyc pathway; reactions matched in BKMS-react)

1. caffeine + O2 + NADPH + H+ = theobromine + NADP+ + H2O + formaldehyde
   enzyme: 7-methylxanthine demethylase (EC 1.14.13.128); methylxanthine N1-demethylase (EC 1.14.13.178)
   note: natural substrates
   ids: KEGG R07956; MetaCyc RXN-11513; BRENDA BR50577
2. caffeine + O2 + NADH + H+ = theobromine + NAD+ + H2O + formaldehyde
   enzyme: 7-methylxanthine demethylase (EC 1.14.13.128); methylxanthine N1-demethylase (EC 1.14.13.178)
   note: natural substrates
   ids: KEGG R07955; MetaCyc RXN-11513_WOP; BRENDA BR50577_WOP
3. caffeine + O2 + NADH + H+ = 1,7-dimethylxanthine + NAD+ + H2O + formaldehyde
   enzyme: 7-methylxanthine demethylase (EC 1.14.13.128); methylxanthine N3-demethylase (EC 1.14.13.179)
   note: natural substrates
   ids: KEGG R07954; MetaCyc RXN-13106_WOP; BRENDA BS411830
4. paraxanthine + O2 + NADPH + H+ = 7-methylxanthine + NADP+ + H2O + formaldehyde
   enzyme: 7-methylxanthine demethylase (EC 1.14.13.128); methylxanthine N1-demethylase (EC 1.14.13.178)
   note: natural substrates
   ids: KEGG R07958; MetaCyc RXN-11517; BRENDA BR50579
5. paraxanthine + O2 + NADH + H+ = 7-methylxanthine + NAD+ + H2O + formaldehyde
   enzyme: 7-methylxanthine demethylase (EC 1.14.13.128); methylxanthine N1-demethylase (EC 1.14.13.178)
   note: natural substrates
   ids: KEGG R07957; MetaCyc RXN-11517_WOP; BRENDA BR50579_WOP
6. 1,3,7-trimethylxanthine + O2 + NADPH + H+ = 1,7-dimethylxanthine + formaldehyde + NADP+ + H2O
   enzyme: 7-methylxanthine demethylase (EC 1.14.13.128); methylxanthine N3-demethylase (EC 1.14.13.179); unspecific monooxygenase (EC 1.14.14.1) [Homo sapiens CYP1A1, CYP1A2, CYP1B1, CYP26C1, CYP2A7, CYP2A13, CYP2C8, CYP2C9, CYP2C18, CYP2C19, CYP2D7, CYP2E1; Mus musculus Cyp1a1, Cyp1a2, Cyp1b1, Cyp2c37, Cyp2c38, Cyp2c39, Cyp2c54, Cyp2c55, Cyp26c1, Cyp2a4, Cyp2a5, Cyp2a12; Arabidopsis thaliana CYP86A2, CYP86A4, CYP86A7, CYP86A8; Bacillus subtilis subsp. subtilis str. 168 cypB, cypD]
   note: CYP1A2; natural substrates
   ids: KEGG R07939; MetaCyc RXN-13106; BRENDA BS417832
7. theobromine + O2 + NADPH + H+ = 7-methylxanthine + NADP+ + H2O + formaldehyde
   enzyme: methylxanthine N3-demethylase (EC 1.14.13.179)
   note: natural substrates
   ids: KEGG R07962; MetaCyc RXN-11516; BRENDA BR50580
8. theobromine + O2 + NADH + H+ = 7-methylxanthine + NAD+ + H2O + formaldehyde
   enzyme: 7-methylxanthine demethylase (EC 1.14.13.128); methylxanthine N3-demethylase (EC 1.14.13.179)
   note: natural substrates
   ids: KEGG R07961; MetaCyc RXN-11516_WOP; BRENDA BR50580_WOP
9. 7-methylxanthine + O2 + NADPH + H+ = xanthine + NADP+ + H2O + formaldehyde
   enzyme: 7-methylxanthine demethylase (EC 1.14.13.128)
   note: natural substrates
   ids: KEGG R07966; MetaCyc RXN-11518; BRENDA BR49432
10. 7-methylxanthine + O2 + NADH + H+ = xanthine + NAD+ + H2O + formaldehyde
   enzyme: 7-methylxanthine demethylase (EC 1.14.13.128)
   note: natural substrates
   ids: KEGG R07965; MetaCyc RXN-11518_WOP; BRENDA BR49432_WOP
11. xanthine + NAD+ + H2O = urate + NADH + H+
   enzyme: xanthine dehydrogenase (EC 1.17.1.4) [Homo sapiens XDH; Mus musculus Xdh; Escherichia coli K-12 xdhA, xdhB; Arabidopsis thaliana XDH1, XDH2; Bacillus subtilis subsp. subtilis str. 168 pucA, pucC, pucD, pucE]; xanthine oxidase (EC 1.17.3.2) [Homo sapiens XDH; Mus musculus Xdh]
   note: natural substrates
   ids: KEGG R02103; MetaCyc RXN0-901; SABIO-RK 196; BRENDA BR48027
12. xanthine + H2O + O2 = urate + H2O2
   enzyme: xanthine oxidase (EC 1.17.3.2) [Homo sapiens XDH; Mus musculus Xdh]; aldehyde oxidase (EC 1.2.3.1) [Homo sapiens AOX1; Mus musculus Aox1, Aox2, Aox3, Aox4; Arabidopsis thaliana AAO4, GLOX1]
   note: natural substrates
   ids: KEGG R02107; MetaCyc XANTHINE-OXIDASE-RXN; SABIO-RK 192; BRENDA BR48028
Gene names in square brackets are Swiss-Prot proteins with that EC number.